5alpha-androstane-3,17-dione:NADP+ delta4-oxidoreductase
KEGG reaction R10242

Equation:
5alpha-Androstane-3,17-dione + NADP+ <=> Androstenedione + NADPH + H+

Compounds:
- NADPH (C00005, C21H30N7O17P3)
- NADP+ (C00006, C21H29N7O17P3)
- H+ (C00080, H)
- Androstenedione (C00280, C19H26O2)
- 5alpha-Androstane-3,17-dione (C00674, C19H28O2)

Substrate-product pairs:
- NADPH / NADP+ (RC00001)
- Androstenedione / 5alpha-Androstane-3,17-dione (RC00145)

Pathways:
- Steroid hormone biosynthesis (map00140)
- Metabolic pathways (map01100)

Enzymes:
- 1.3.1.31 2-enoate reductase (EC 1.3.1.22)

Orthologs:
- 3-oxo-5-alpha-steroid 4-dehydrogenase 1 (SRD5A1, K12343): human SRD5A1
- 3-oxo-5-alpha-steroid 4-dehydrogenase 2 (SRD5A2, K12344): human SRD5A2
- 3-oxo-5-alpha-steroid 4-dehydrogenase 3 / polyprenol reductase (SRD5A3, K12345): human SRD5A3; budding yeast DFG10; Arabidopsis AT1G72590, AT2G16530

Cross-references:
- RHEA: 50819
